MNXR204115: reaction in the MetaNetX namespace

Reaction: acetaminophen-glutathione-conjugate [side 1] = acetaminophen-glutathione-conjugate [side 2]
Mass and charge balanced. Transport between compartments.
Compounds:
- acetaminophen-glutathione-conjugate (MNXM1560552; vmhM:acmpglut), C19H26N4O7S, charge 0, SMILES CC(=O)C(N)CCC(O)=NC(CSC1=C(O)C=CC(N=C(C)O)=C1)C(O)=NCC(=O)O

The same reaction in each source database:
- VMH ACMPGLUTdt: acetaminophen-glutathione-conjugate [extracellular] => acetaminophen-glutathione-conjugate [cytosol]
- VMH ACMPGLUTitr: acetaminophen-glutathione-conjugate [cytosol] => acetaminophen-glutathione-conjugate [endoplasmic reticulum]
